MNXR135763: RXN0-2945.p

Reaction: O2 = 2 H2O
Not balanced or not checked.
Compounds:
- O2 (MNXM735438; chebi:15379), O2, charge 0, SMILES O=O
- H2O (WATER; mnx:WATER), H2O, charge 0, SMILES [H]O[H]
EC numbers: 1.16.3.-

The same reaction in each source database:
- ModelSEED rxn08272 (RXN0-2945.p; Cuprous Oxidase (Cu+1)): O2 + 4 H+ = 2 H2O
